Relations of Homo sapiens LUCAT1 in Comparative Toxicogenomics Database, through Pathway Commons

LUCAT1 is affected by BKM120 [PMID 36139627]; O-methyleugenol [PMID 32234424]; aflatoxin B1 [PMID 32234424]; aristolochic acid A [PMID 33212167]; benzo[a]pyrene [PMID 32234424]; cadmium dichloride [PMID 26472689]; doxorubicin [PMID 29803840, 30031762]; gold molecular entity [PMID 34973136]; lead diacetate [PMID 27562236]; methylisothiazolinone [PMID 31629900]; propofol [PMID 35238236]; sotorasib [PMID 36139627]; trametinib [PMID 36139627]; tris(2-butoxyethyl) phosphate [PMID 29024780].